Pathway figure: Schematic demonstrating a “seesaw” working model of the VTA-mOT dopaminergic pathway in orchestrating preference for fed over unfed larvae
Paper: A midbrain-to-ventral-striatum dopaminergic pathway orchestrates odor-guided insect predation in mice. Wenqiang Wang, et al. Proc Natl Acad Sci U S A. 2025 Oct 10;122(41). PMC12541425, F7

Caption: Schematic demonstrating a “seesaw” working model of the VTA-mOT dopaminergic pathway in orchestrating preference for fed over unfed larvae. Mice prefer fed over unfed larvae, due to a relatively higher level of LA and lower level of (Z)-9-TE from fed larvae. Under physiological conditions, the VTA-mOT dopaminergic pathway interacts with both D1 and D2 SPNs in the mOT, responding to dopamine released from the VTA. This creates an unbalanced “seesaw”, resulting in a preference for LA and avoidance of (Z)-9-TE. Inactivation of the pathway or blockade of dopamine D1 receptors (inactivating D1 SPNs) in the mOT disrupts the originally unbalanced pattern, abolishing the preference for LA and leading to a balanced “seesaw” with no preference for either LA or (Z)-9-TE. Conversely, activation of the pathway or blockade of dopamine D2 receptors (activating D2 SPNs) in the mOT reverses the preference for LA and avoidance of (Z)-9-TE, resulting in a mirrored “seesaw” opposite to that observed under physiological conditions. Diagrams were created using BioRender.com
